ZNF583 (Homo sapiens): relations recorded in Comparative Toxicogenomics Database

ZNF583 is affected by (-)-epigallocatechin 3-gallate [PMID 22079256]; N(alpha)-methyl-L-tryptophan [PMID 31054353]; arsenite(3-) [PMID 23974009]; atrazine [PMID 22378314]; benzo[a]pyrene [PMID 27901495]; cisplatin [PMID 27392435]; copper(II) sulfate [PMID 19549813]; doxorubicin [PMID 29803840]; fonofos [PMID 22847954]; iron dichloride [PMID 35984750]; parathion [PMID 22847954]; perfluorooctanoic acid [PMID 36326898]; potassium chromate [PMID 22079256]; sodium arsenite [PMID 34032870]; sunitinib [PMID 31533062]; temozolomide [PMID 31758290]; terbufos [PMID 22847954]; urethane [PMID 28818685].